Organism: Pseudomonas aeruginosa PAO1
General function: Involved in transferase activity, transferring alkyl or aryl (other than methyl) groups
Specific function: Generates undecaprenyl pyrophosphate (UPP) from isopentenyl pyrophosphate (IPP). UPP is the precursor of glycosyl carrier lipid in the biosynthesis of bacterial cell wall polysaccharide components such as peptidoglycan and lipopolysaccharide

Reactions
Farnesyl pyrophosphate + 8 Isopentenyl pyrophosphate => 8 Pyrophosphate + di-trans,octa-cis-undecaprenyl diphosphate

Pathways
Terpenoid backbone biosynthesis (pae00900)

Metabolites
Farnesyl pyrophosphate; Isopentenyl pyrophosphate; Pyrophosphate; Undecaprenyl diphosphate

Gene Ontology
Function: catalytic activity; transferase activity; transferase activity, transferring alkyl or aryl (other than methyl) groups

Protein: Undecaprenyl pyrophosphate synthase (uppS, PA3652); also called UPP synthase, Di-trans,poly-cis-decaprenylcistransferase, Undecaprenyl diphosphate synthase, UDS